Curated chemical-gene interactions, Comparative Toxicogenomics Database (part 3 of 7)
Organism: Homo sapiens

- the compound results in increased phosphorylation of and results in increased activity of MAP3K5 protein (PMID 19735704)
- salubrinal affects the susceptibility to [the compound co-treated with MAP3K5 protein] (PMID 20929985)
- salubrinal inhibits the reaction [the compound results in increased phosphorylation of and results in increased activity of MAP3K5 protein] (PMID 19735704)
- salubrinal promotes the reaction [[the compound co-treated with MAP3K5 protein] results in increased degradation of SQSTM1 protein] (PMID 20929985)
- diacetylbis(4-methylthiosemicarbazonato)copper(II) inhibits the reaction [the compound results in increased phosphorylation of MAPK1 protein] (PMID 22879928)
- kaempferol inhibits the reaction [the compound results in increased phosphorylation of MAPK1 protein] (PMID 25177032)
- diacetylbis(4-methylthiosemicarbazonato)copper(II) inhibits the reaction [the compound results in increased phosphorylation of MAPK3 protein] (PMID 22879928)
- kaempferol inhibits the reaction [the compound results in increased phosphorylation of MAPK3 protein] (PMID 25177032)
- MAPK8 protein affects the reaction [the compound results in increased expression of MUC5AC mRNA] (PMID 25177032)
- MFN2 inhibits the reaction [the compound results in increased phosphorylation of MAPK8 protein] (PMID 28215578)
- the compound results in increased phosphorylation of and results in increased activity of MAPK8 protein (PMID 17018646)
- pyrazolanthrone inhibits the reaction [the compound results in increased phosphorylation of MAPK8 protein] (PMID 28474156)
- MFN2 inhibits the reaction [the compound results in increased phosphorylation of MAPK9 protein] (PMID 28215578)
- the compound results in increased phosphorylation of and results in increased activity of MAPK9 protein (PMID 17018646)
- pyrazolanthrone inhibits the reaction [the compound results in increased phosphorylation of MAPK9 protein] (PMID 28474156)
- [the compound co-treated with Maneb] results in increased expression of MCL1 protein (PMID 18266926)
- [the compound co-treated with Antigens, Dermatophagoides] results in decreased expression of MCM2 mRNA (PMID 34097952)
- [Maneb promotes the reaction [SNCA gene mutant form results in increased susceptibility to the compound]] which results in increased metabolism of MEF2C protein (PMID 24290359)
- [the compound promotes the reaction [SNCA gene mutant form results in increased susceptibility to Maneb]] which results in increased metabolism of MEF2C protein (PMID 24290359)
- the compound promotes the reaction [MIR153 mRNA binds to NFE2L2 3' UTR] (PMID 24866057)
- MIR17 mRNA inhibits the reaction [the compound results in increased expression of MMP2 protein] (PMID 34364922)
- MIR26B mRNA affects the reaction [MKLN1 mRNA alternative form promotes the reaction [the compound results in decreased expression of VIM protein]] (PMID 38460002)
- MKLN1 mRNA alternative form affects the reaction [the compound results in decreased expression of MIR26B mRNA] (PMID 38460002)
- [Lithium Chloride results in increased abundance of Lithium] inhibits the reaction [the compound results in increased expression of MIR34A mRNA] (PMID 26074776)
- [Celecoxib co-treated with the compound] results in increased expression of MITF mRNA (PMID 33160981)
- Celecoxib inhibits the reaction [the compound results in increased expression of MITF mRNA] (PMID 33160981)
- MKLN1 mRNA alternative form promotes the reaction [the compound results in increased expression of VIM protein] (PMID 38460002)
- [the compound co-treated with SOD2 protein] results in increased expression of MMP1 mRNA (PMID 10464329)
- Dexamethasone inhibits the reaction [the compound results in increased expression of MT1A protein] (PMID 7532385)
- TNF protein promotes the reaction [the compound results in increased expression of MT1A protein] (PMID 7532385)
- MT2A protein inhibits the reaction [the compound results in increased expression of MT2 mRNA] (PMID 34623211)
- [MT2A protein co-treated with the compound] results in increased expression of TH2 mRNA (PMID 34623211)
- MT2A protein inhibits the reaction [the compound results in decreased expression of SLC6A3 mRNA] (PMID 34623211)
- MT2A protein inhibits the reaction [the compound results in increased expression of MTBL mRNA] (PMID 34623211)
- MT2A protein inhibits the reaction [the compound results in increased expression of PTGS2A mRNA] (PMID 34623211)
- MT2A protein inhibits the reaction [the compound results in increased expression of TH mRNA] (PMID 34623211)
- MT2A protein inhibits the reaction [the compound results in increased expression of TNFA mRNA] (PMID 34623211)
- WNT1 protein inhibits the reaction [the compound results in decreased expression of MTOR mRNA] (PMID 30171970)
- WNT1 protein inhibits the reaction [the compound results in decreased phosphorylation of MTOR protein] (PMID 30171970)
- 3-(4-methylphenylsulfonyl)-2-propenenitrile inhibits the reaction [the compound results in increased expression of MUC5AC mRNA] (PMID 25177032)
- Acetylcysteine inhibits the reaction [the compound results in increased expression of MUC5AC mRNA] (PMID 25177032)
- kaempferol inhibits the reaction [the compound results in increased expression of MUC5AC mRNA] (PMID 25177032)
- pyrazolanthrone inhibits the reaction [the compound results in increased expression of MUC5AC mRNA] (PMID 25177032)
- WNT1 protein inhibits the reaction [the compound results in decreased expression of MYC mRNA] (PMID 30171970)
- epigallocatechin gallate inhibits the reaction [the compound results in increased expression of MYD88 protein] (PMID 27890776)
- ND1 protein mutant form results in decreased susceptibility to the compound (PMID 27449621)
- the compound affects the reaction [Bucladesine affects the expression of NEUROG1 mRNA] (PMID 31400064)
- the compound affects the reaction [Bucladesine affects the expression of NEUROG1 protein] (PMID 31400064)
- Acetylcysteine inhibits the reaction [the compound results in decreased expression of NFE2L2 protein] (PMID 20851755)
- Meloxicam inhibits the reaction [the compound results in decreased expression of NFE2L2 protein] (PMID 20851755)
- [Mifepristone co-treated with NFE2L2 protein] inhibits the reaction [the compound results in increased expression of TNF mRNA] (PMID 22736252)
- [Mifepristone co-treated with NFE2L2 protein] inhibits the reaction [the compound results in increased expression of TNF protein] (PMID 22736252)
- [naringenin co-treated with the compound] results in increased expression of NFE2L2 protein (PMID 24561720)
- NFE2L2 protein inhibits the reaction [the compound results in decreased expression of SLC7A11 protein] (PMID 37507096)
- NFE2L2 protein inhibits the reaction [the compound results in increased expression of SQSTM1 protein] (PMID 37507096)
- NFE2L2 protein inhibits the reaction [the compound results in increased expression of TGFB1 protein] (PMID 22493042)
- NFE2L2 protein inhibits the reaction [the compound results in increased expression of TNF protein] (PMID 22493042)
- NFE2L2 protein promotes the reaction [the compound results in increased expression of SLC40A1 protein] (PMID 37507096)
- NFE2L2 protein promotes the reaction [the compound results in increased expression of SQSTM1 protein] (PMID 37507096)
- NFE2L2 protein results in decreased susceptibility to the compound (PMID 22493042)
- [the compound co-treated with Ellagic Acid] results in increased expression of and affects the localization of NFE2L2 protein (PMID 23546295)
- [the compound co-treated with Ellagic Acid] results in increased expression of NFE2L2 mRNA (PMID 23546295)
- [the compound co-treated with Quercetin] results in increased expression of NFE2L2 mRNA (PMID 22996356)
- [the compound co-treated with Quercetin] results in increased localization of NFE2L2 protein (PMID 22996356)
- [the compound co-treated with Thioctic Acid] results in increased expression of and affects the localization of NFE2L2 protein (PMID 23649336)
- the compound promotes the reaction [Plant Extracts affects the localization of NFE2L2 protein] (PMID 24141985)
- the compound promotes the reaction [Resveratrol results in increased expression of and results in increased activity of NFE2L2 protein] (PMID 22493042)
- the compound promotes the reaction [Silymarin affects the localization of NFE2L2 protein] (PMID 22709784)
- the compound results in increased expression of and results in increased activity of NFE2L2 protein (PMID 22493042)
- Plant Extracts promotes the reaction [the compound results in increased expression of NFE2L2 protein] (PMID 24141985)
- [Resveratrol results in increased activity of NFE2L2 protein] which results in decreased susceptibility to the compound (PMID 22493042)
- [Silymarin co-treated with the compound] results in increased expression of NFE2L2 protein (PMID 22709784)
- Silymarin promotes the reaction [the compound results in increased expression of NFE2L2 mRNA] (PMID 22709784)
- Thioctic Acid promotes the reaction [the compound results in increased expression of NFE2L2 mRNA] (PMID 23649336)
- the compound promotes the reaction [RELA protein binds to NFKB1 promoter] (PMID 22043816)
- NGB protein inhibits the reaction [the compound results in increased abundance of Reactive Oxygen Species] (PMID 23508993)
- Curcumin inhibits the reaction [the compound results in increased expression of NOS2 mRNA] (PMID 19526292)
- acetovanillone inhibits the reaction [[the compound co-treated with Maneb] results in increased expression of NOX1 mRNA] (PMID 30797899)
- diphenyleneiodonium inhibits the reaction [[the compound co-treated with Maneb] results in increased expression of NOX1 mRNA] (PMID 30797899)
- [the compound co-treated with Maneb] results in increased expression of NOX1 mRNA (PMID 30797899)
- Dapsone inhibits the reaction [the compound results in increased expression of NOX4 mRNA] (PMID 20164675)
- kaempferol inhibits the reaction [the compound results in increased expression of NOX4 mRNA] (PMID 25177032)
- [the compound co-treated with Ellagic Acid] results in increased expression of NQO1 mRNA (PMID 23546295)
- [the compound co-treated with Ellagic Acid] results in increased expression of NQO1 protein (PMID 23546295)
- [the compound co-treated with naringenin] results in increased expression of NQO1 mRNA (PMID 24561720)
- [the compound co-treated with Thioctic Acid] results in increased expression of NQO1 mRNA (PMID 23649336)
- [the compound co-treated with Thioctic Acid] results in increased expression of NQO1 protein (PMID 23649336)
- [Plant Extracts co-treated with the compound] results in increased expression of NQO1 mRNA (PMID 24141985)
- Resveratrol promotes the reaction [the compound results in increased expression of NQO1 mRNA] (PMID 22493042)
- [Silymarin co-treated with the compound] results in increased expression of NQO1 mRNA (PMID 22709784)
- Silymarin promotes the reaction [the compound results in increased expression of NQO1 protein] (PMID 22709784)
- N-(2-(2-methoxy-6H-dipyrido(2,3-a-3,2-e)pyrrolizin-11-yl)ethyl)-2-furamide inhibits the reaction [the compound results in increased activity of NQO2 protein] (PMID 22289031)
- NQO2 protein results in increased susceptibility to the compound (PMID 22289031)
- NR1I2 protein results in increased susceptibility to the compound (PMID 16195250)
- the compound inhibits the reaction [Dexamethasone results in increased activity of NR3C1 protein] (PMID 26196221)
- NUDT1 protein results in decreased susceptibility to the compound (PMID 24928220)
- Cycloheximide inhibits the reaction [the compound results in increased activity of ODC1 protein] (PMID 7662713)
- Dimethyl Sulfoxide inhibits the reaction [the compound results in increased activity of ODC1 protein] (PMID 7662713)
- tempol inhibits the reaction [the compound results in increased activity of ODC1 protein] (PMID 7662713)
- OGG1 gene SNP affects the susceptibility to the compound (PMID 28460087)
- 3-(4-(morpholin-4-yl)-7H-pyrrolo(2,3-d)pyrimidin-5-yl)benzonitrile inhibits the reaction [[the compound co-treated with Maneb] results in increased oxidation of PARK7 protein] (PMID 34897981)
- Acetylcysteine inhibits the reaction [[the compound co-treated with Maneb] results in increased oxidation of PARK7 protein] (PMID 34897981)
- Acetylcysteine inhibits the reaction [the compound promotes the reaction [Quinones binds to PARK7 protein]] (PMID 20851755)
- benzyloxycarbonylleucyl-leucyl-leucine aldehyde inhibits the reaction [the compound results in increased sulfation of and results in increased oxidation of PARK7 protein] (PMID 26409479)
- Meloxicam inhibits the reaction [the compound promotes the reaction [Quinones binds to PARK7 protein]] (PMID 20851755)
- [the compound co-treated with Maneb] results in increased oxidation of PARK7 protein (PMID 34897981)
- the compound promotes the reaction [Quinones binds to PARK7 protein] (PMID 20851755)
- the compound results in increased sulfation of and results in increased oxidation of PARK7 protein (PMID 26409479)
- PARK7 protein inhibits the reaction [the compound promotes the reaction [TARDBP protein binds to TARDBP protein]] (PMID 30372676)
- Plant Extracts inhibits the reaction [[the compound co-treated with Maneb] results in increased oxidation of PARK7 protein] (PMID 34897981)
- 6-bromoindirubin-3'-oxime promotes the reaction [the compound results in increased expression of PARP1 protein modified form] (PMID 28414160)
- [Antimycin A co-treated with the compound] results in increased cleavage of PARP1 protein (PMID 16237197)
- LGK974 inhibits the reaction [the compound results in increased cleavage of PARP1 protein] (PMID 30205152)
- oren gedoku to inhibits the reaction [the compound results in increased cleavage of PARP1 protein] (PMID 33383311)
- PTGDS mutant form promotes the reaction [the compound results in increased cleavage of PARP1 protein] (PMID 22043816)
- [PTGDS protein results in decreased susceptibility to the compound] which results in decreased cleavage of PARP1 protein (PMID 22043816)
- [pyridaben co-treated with the compound] results in increased cleavage of PARP1 protein (PMID 16237197)
- the compound affects the reaction [Bucladesine affects the expression of PAX6 mRNA] (PMID 31400064)
- the compound affects the reaction [Bucladesine affects the expression of PAX6 protein] (PMID 31400064)
- benzyloxycarbonyl-valyl-alanyl-aspartic acid analog inhibits the reaction [the compound results in decreased expression of PIK3R3 protein] (PMID 24130211)
- Melatonin promotes the reaction [the compound results in increased expression of PINK1 protein] (PMID 37028639)
- oren gedoku to inhibits the reaction [the compound results in increased expression of and affects the localization of PINK1 protein] (PMID 33383311)
- the compound results in increased expression of and affects the localization of PINK1 protein (PMID 33383311)
- PINK1 protein affects the susceptibility to the compound (PMID 33383311)
- PRKN protein affects the reaction [the compound results in increased expression of PINK1 protein] (PMID 30144575)
- Dapsone inhibits the reaction [the compound results in increased phosphorylation of PLCB2 protein] (PMID 20164675)
- PMAIP1 protein affects the susceptibility to the compound (PMID 18056701)
- diphenyleneiodonium inhibits the reaction [[POR protein results in increased metabolism of the compound] which results in increased abundance of Hydrogen Peroxide] (PMID 21215309)
- diphenyleneiodonium inhibits the reaction [[POR protein results in increased metabolism of the compound] which results in increased abundance of Superoxides] (PMID 21215309)
- diphenyleneiodonium inhibits the reaction [[POR protein results in increased metabolism of the compound] which results in increased metabolism of NADP] (PMID 21215309)
- diphenyleneiodonium inhibits the reaction [[POR protein results in increased metabolism of the compound] which results in increased metabolism of Oxygen] (PMID 21215309)
- [Iron co-treated with POR protein] results in increased metabolism of the compound (PMID 21215309)
- [[Iron co-treated with POR protein] results in increased metabolism of the compound] which results in increased abundance of Hydroxyl Radical (PMID 21215309)
- NADP promotes the reaction [[POR protein results in increased metabolism of the compound] which results in increased metabolism of Oxygen] (PMID 21215309)
- POR protein promotes the reaction [the compound results in increased chemical synthesis of Hydrogen Peroxide] (PMID 29058724)
- POR protein results in increased metabolism of the compound (PMID 21215309)
- [POR protein results in increased metabolism of the compound] which results in increased abundance of Hydrogen Peroxide (PMID 21215309)
- [POR protein results in increased metabolism of the compound] which results in increased abundance of Superoxides (PMID 21215309)
- [POR protein results in increased metabolism of the compound] which results in increased metabolism of NADP (PMID 21215309)
- [POR protein results in increased metabolism of the compound] which results in increased metabolism of Oxygen (PMID 21215309)
- POR protein results in increased susceptibility to the compound (PMID 16495354, 29058724)
- the compound affects the reaction [Bucladesine affects the expression of POU5F1 mRNA] (PMID 31400064)
- the compound affects the reaction [Bucladesine affects the expression of POU5F1 protein] (PMID 31400064)
- [Quercetin co-treated with the compound] results in increased expression of PRDX1 mRNA (PMID 22996356)
- [Quercetin co-treated with the compound] results in increased expression of PRDX2 mRNA (PMID 22996356)
- [Quercetin co-treated with the compound] results in increased expression of PRDX3 mRNA (PMID 22996356)
- [Quercetin co-treated with the compound] results in increased expression of PRDX5 mRNA (PMID 22996356)
- PRDX6 protein results in decreased susceptibility to the compound (PMID 26447207)
- Antigens, Dermatophagoides inhibits the reaction [the compound results in decreased expression of PRKN mRNA] (PMID 34097952)
- oren gedoku to inhibits the reaction [the compound results in increased phosphorylation of PRKN protein] (PMID 33383311)
- the compound inhibits the reaction [Antigens, Dermatophagoides results in decreased expression of PRKN mRNA] (PMID 34097952)
- the compound results in increased expression of and affects the localization of PRKN protein (PMID 30144575)
- PRKN protein promotes the reaction [the compound results in decreased expression of SQSTM1 protein] (PMID 30144575)
- PRKN protein promotes the reaction [the compound results in increased expression of and affects the localization of PRKN protein] (PMID 30144575)
- PSEN1 protein mutant form results in increased susceptibility to the compound (PMID 31467635)
- Maneb inhibits the reaction [the compound results in decreased expression of PSMB1 mRNA] (PMID 26498265)
- [the compound co-treated with Maneb] results in decreased expression of PSMC4 mRNA (PMID 26498265)
- the compound promotes the reaction [RELA protein binds to PTGDS promoter] (PMID 22043816)
- PTGDS protein results in decreased susceptibility to the compound (PMID 22043816)
- [Quercetin co-treated with the compound] results in increased expression of PTGS1 mRNA (PMID 22996356)
- [Quercetin co-treated with the compound] results in increased expression of PXDNL mRNA (PMID 22996356)
- Melatonin inhibits the reaction [the compound results in increased phosphorylation of RELA protein] (PMID 37028639)
- pyrazolanthrone inhibits the reaction [the compound results in increased activity of RELA protein] (PMID 28474156)
- SB 203580 inhibits the reaction [the compound results in increased phosphorylation of RELA protein] (PMID 38237652)
- TLR9 protein promotes the reaction [the compound results in increased expression of RELA protein modified form] (PMID 28363843)
- TNC protein affects the reaction [the compound results in increased expression of and results in increased phosphorylation of RELA protein] (PMID 34463846)
- fasudil inhibits the reaction [the compound results in increased expression of RHO protein] (PMID 30088170)
- fasudil inhibits the reaction [the compound results in increased expression of ROCK1 protein] (PMID 30088170)
- [the compound co-treated with Antigens, Dermatophagoides] results in increased expression of RRAD mRNA (PMID 34097952)
- benzyloxycarbonyl-valyl-alanyl-aspartic acid deficiency inhibits the reaction [the compound results in decreased expression of SCG3 protein] (PMID 22987761)
- the compound results in decreased expression of and affects the localization of SCG3 protein (PMID 22987761)
- the compound results in increased expression of and results in increased secretion of SCG3 protein (PMID 30280190)
- SELENOH protein results in decreased susceptibility to the compound (PMID 25336634)
- SERBP1 protein affects the reaction [SYT1 protein results in increased export of the compound] (PMID 39059605)
- SIRT6 protein results in decreased susceptibility to the compound (PMID 31216030)
- SLC22A2 protein affects the uptake of the compound (PMID 17495125)
- SLC22A2 protein results in increased susceptibility to the compound (PMID 17495125)
- the compound inhibits the reaction [SYT1 protein results in increased expression of SLC2A2 protein] (PMID 39059605)
- SLC31A1 gene results in decreased susceptibility to the compound (PMID 29058724)
- SLC45A4 protein promotes the reaction [the compound results in increased chemical synthesis of Hydrogen Peroxide] (PMID 29058724)
- SLC45A4 protein results in increased susceptibility to the compound (PMID 29058724)
- the compound inhibits the reaction [SLC47A1 protein results in increased uptake of 1-Methyl-4-phenylpyridinium] (PMID 22419765)
- SLC47A1 protein affects the uptake of the compound (PMID 17495125)
- SLC47A1 protein polymorphism results in decreased uptake of the compound (PMID 19172157)
- SLC47A1 protein results in increased susceptibility to the compound (PMID 17495125)
- SLC47A1 protein results in increased uptake of the compound (PMID 19172157)
- tetrabutylammonium inhibits the reaction [SLC47A1 protein affects the uptake of the compound] (PMID 17495125)
- Tetraethylammonium inhibits the reaction [SLC47A1 protein affects the uptake of the compound] (PMID 17495125)
- tetramethylammonium inhibits the reaction [SLC47A1 protein affects the uptake of the compound] (PMID 17495125)
- tetrapropylammonium inhibits the reaction [SLC47A1 protein affects the uptake of the compound] (PMID 17495125)
- the compound inhibits the reaction [SLC47A2 protein results in increased uptake of 1-Methyl-4-phenylpyridinium] (PMID 22419765)
- SLC6A3 gene polymorphism affects the susceptibility to the compound (PMID 19590691)
- [alpha-Tocopherol co-treated with the compound] results in increased expression of SLC7A11 mRNA (PMID 24530478)
- [alpha-Tocopherol co-treated with the compound] results in increased expression of SLC7A11 protein (PMID 24530478)
- sodium bisulfide inhibits the reaction [the compound results in increased phosphorylation of SMAD2 protein] (PMID 30265375)
- TGFB1 protein promotes the reaction [the compound results in increased expression of SMAD2 protein modified form] (PMID 27682480)
- sodium bisulfide inhibits the reaction [the compound results in increased phosphorylation of SMAD3 protein] (PMID 30265375)
- TGFB1 protein promotes the reaction [the compound results in increased expression of SMAD3 protein modified form] (PMID 27682480)
- Cycloheximide inhibits the reaction [the compound results in increased expression of SMN1 mRNA alternative form] (PMID 17064354)
- calpeptin inhibits the reaction [the compound results in increased expression of SNCA protein alternative form] (PMID 24509835)
- Maneb promotes the reaction [the compound results in increased expression of SNCA protein] (PMID 26498265)
- Maneb promotes the reaction [SNCA gene mutant form results in increased susceptibility to the compound] (PMID 24290359)
- [Maneb promotes the reaction [SNCA gene mutant form results in increased susceptibility to the compound]] which results in increased abundance of Nitric Oxide (PMID 24290359)
- the compound promotes the reaction [SNCA gene mutant form results in increased susceptibility to Maneb] (PMID 24290359)
- [the compound promotes the reaction [SNCA gene mutant form results in increased susceptibility to Maneb]] which results in increased abundance of Nitric Oxide (PMID 24290359)
- Sirolimus inhibits the reaction [the compound results in increased expression of SNCA protein] (PMID 32306690)
- SNCA gene mutant form results in increased susceptibility to the compound (PMID 24290359)
- SNCA protein affects the susceptibility to the compound (PMID 24509835)
- SNCA protein mutant form results in increased susceptibility to [the compound co-treated with Iron] (PMID 27324791)
- SNCA protein mutant form results in increased susceptibility to [the compound co-treated with Maneb] (PMID 27324791)
- SNCA protein results in decreased susceptibility to the compound (PMID 12716914, 15234109)
- SNCA protein results in increased susceptibility to [Maneb co-treated with the compound] (PMID 23017109)
- SNCA protein results in increased susceptibility to the compound (PMID 23934919, 27324791)
- Plant Extracts inhibits the reaction [the compound results in decreased expression of SOD1 mRNA] (PMID 30243747)
- SOD1 gene mutant form results in increased susceptibility to the compound (PMID 11590119)
- SOD1 gene results in decreased susceptibility to the compound (PMID 29058724)
- SOD1 protein results in decreased susceptibility to the compound (PMID 3011416)
- TNF protein promotes the reaction [the compound results in increased expression of SOD1 protein] (PMID 8317554)
- Triiodothyronine inhibits the reaction [the compound results in decreased expression of SOD1 mRNA] (PMID 16738222)
- Plant Extracts inhibits the reaction [the compound results in decreased expression of SOD2 mRNA] (PMID 30243747)
- SOD2 protein promotes the reaction [the compound results in increased chemical synthesis of and results in increased secretion of Hydrogen Peroxide] (PMID 10464329)
- SOD2 protein results in decreased susceptibility to the compound (PMID 10969820, 11306437, 14660625)
- TNF protein promotes the reaction [the compound results in increased expression of SOD2 protein] (PMID 8317554)
- [Quercetin co-treated with the compound] results in increased expression of SOD3 mRNA (PMID 22996356)
- the compound affects the reaction [Bucladesine affects the expression of SOX1 mRNA] (PMID 31400064)
- the compound affects the reaction [Bucladesine affects the expression of SOX1 protein] (PMID 31400064)
- the compound promotes the reaction [SQSTM1 protein binds to and results in decreased activity of SQSTM1 protein] (PMID 26409479)
- SRPK1 protein affects the reaction [the compound results in increased phosphorylation of SRSF3 protein] (PMID 23613995)
- SRPK1 protein affects the reaction [the compound results in increased phosphorylation of SRSF5 protein] (PMID 23613995)
- SRPK1 protein affects the reaction [the compound results in increased phosphorylation of SRSF6 protein] (PMID 23613995)
- the compound affects the localization of and results in increased phosphorylation of SRPK2 protein (PMID 23613995)
- SRPK2 protein affects the reaction [the compound results in increased phosphorylation of SRSF3 protein] (PMID 23613995)
- SRPK2 protein affects the reaction [the compound results in increased phosphorylation of SRSF5 protein] (PMID 23613995)
- SRPK2 protein affects the reaction [the compound results in increased phosphorylation of SRSF6 protein] (PMID 23613995)
- [the compound co-treated with Antigens, Dermatophagoides] results in increased expression of SRXN1 mRNA (PMID 34097952)
- Phloretin inhibits the reaction [SYT1 protein results in increased export of the compound] (PMID 39059605)
- SYT1 protein affects the susceptibility to the compound (PMID 35430322)
- SYT1 protein results in decreased susceptibility to the compound (PMID 39059605)
- SYT1 protein results in increased export of the compound (PMID 39059605)
- cupric chloride inhibits the reaction [the compound affects the localization of TARDBP protein] (PMID 22879928)
- diacetylbis(4-methylthiosemicarbazonato)copper(II) inhibits the reaction [the compound affects the localization of TARDBP protein] (PMID 22879928)
- diacetylbis(4-methylthiosemicarbazonato)copper(II) promotes the reaction [the compound results in increased expression of TARDBP protein modified form] (PMID 22879928)

Compound: Paraquat (MeSH D010269)
